lemongrass oil
Homo sapiens, Comparative Toxicogenomics Database, MeSH C052901

Lemongrass oil results in increased expression of mRNA:
- ABCB1, CYP2B6, CYP3A4, NR1I2 (PMID 30071242)

Interactions in context:
- NR1I2 protein affects the reaction [lemongrass oil results in increased expression of CYP3A4 mRNA] (PMID 30071242)
- lemongrass oil inhibits the reaction [Rifampin results in increased expression of NR1I2 mRNA] (PMID 30071242)

Effects on cell and tissue processes:
- lemongrass oil inhibits the reaction [TNF protein results in increased positive regulation of neutrophil aggregation], in Neutrophils (PMID 14668091)
